AMFR (autocrine motility factor receptor)
Homo sapiens, UbiBrowser, known E3 ligase substrates

E3 family: RING

Substrates (16):
- GJB1 (gap junction protein beta 1): Ultimately, the E3 ligase gp78 ubiquitinates Cx32 proteins, targeting them for degradation; PMID 30737405
- APOB (apolipoprotein B): Finally, using an in vitro translation system, we demonstrated that gp78 led to increased ubiquitinylation and proteasomal degradation of apoB48; PMID 12670940
- STING1 (stimulator of interferon response cGAMP interactor 1): This firmly established that AMFR catalyzed the formation of the K27-linked poly-ubiquitin chains on STING.; PMID 25526307
- CFTR (CF transmembrane conductance regulator): Gp78 cooperates with RMA1 in endoplasmic reticulum-associated degradation of CFTRDeltaF508; PMID 18216283
- INSIG1 (insulin induced gene 1): Here, we report that the ubiquitin ligase gp78, which binds with much higher affinity to Insig-1 than Insig-2, is required for ubiquitination and degradation of Insig-1 in sterol-depleted cells; PMID 17043353
- MFN2 (mitofusin 2): PMID 23427266
- CD3D (CD3 delta subunit of T-cell receptor complex): Importantly, gp78 can also mediate degradation of CD3-delta, a well-characterized ERAD substrate; PMID 11724934
- SERPINA1 (serpin family A member 1): Here we report that gp78, a ubiquitin ligase (E3) pairing with mammalian Ubc7 for ERAD, ubiquitinates and facilitates degradation of ATZ, the classic deficiency variant of AAT having a Z mutation (Glu 342 Lys); PMID 16979136
- HERPUD1 (homocysteine inducible ER protein with ubiquitin like domain 1): PMID 17310145
- CD82 (CD82 molecule): The ubiquitin ligase gp78 promotes sarcoma metastasis by targeting KAI1 for degradation; PMID 18037895
- MFN1 (mitofusin 1): PMID 23427266
- CYP3A4 (cytochrome P450 family 3 subfamily A member 4): To determine whether phosphorylation enhances CYP3A4 degradation by enhancing its ubiquitination, CYP3A4 ubiquitination was examined in an in vitro UBC7/gp78-reconstituted system with and without cAMP-dependent protein kinase A and PKC, two liver cytosolic kinases involved in CYP3A4 phosphorylation; PMID 19095658
- SERPINI1 (serpin family I member 1): PMID 21507957
- UBL4A (ubiquitin like 4A): Here we demonstrate that the ERAD E3 gp78 can ubiquitinate not only ERAD substrates, but also the machinery protein Ubl4A, a key component of the Bag6 chaperone complex; PMID 24424410
- SOD1 (superoxide dismutase 1): PMID 19661182
- HMGCR (3-hydroxy-3-methylglutaryl-CoA reductase): The membrane-anchored ubiquitin ligase gp78 promotes degradation of misfolded endoplasmic reticulum (ER) proteins and sterol-regulated degradation of HMG-CoA reductase; PMID 17681147
